Pathway figure: CNS entry pathways and stages during the pathogenesis of bacterial meningitis
Paper: Virulence Factors of Meningitis-Causing Bacteria: Enabling Brain Entry across the Blood–Brain Barrier. Rosanna Herold, et al. Int J Mol Sci. 2019 Nov;20(21):5393. PMC6862235, F1
Possible Homo sapiens genes, matched automatically to the figure's text: ACTA1, ACTA2, ACTB, ACTC1, ACTG1, ACTG2

Caption: CNS entry pathways and stages during the pathogenesis of bacterial meningitis. Bacterial pathogens can cross the BBB or BCSFB paracellularly between neighboring cells, in a “Trojan horse” fashion inside infected host macrophages, or transcellularly by invading epithelial or endothelial cells. Cellular entry can be launched by the zipper mechanism involving binding to host cell receptors or by the trigger mechanism (see main text for details). During this process, activation of signal transduction pathways can cause initiation of actin rearrangements. Activation of signal transduction can also be triggered during the transcellular pathway or the “Trojan horse” mechanism, but is not indicated in the figure for reasons of clarity. Once in the cytoplasm, the pathogens need to survive inside the cells for further disease progress. Activation of host genes causes an inflammatory response that can lead to disruption of tight junctions.
